Meclocycline
KEGG drug group DG00437

[Class]
  Antibacterial
  DG01197  Tetracycline antibiotic

[Members]
  D02476  Meclocycline (USAN/INN)
  D02477  Meclocycline sulfosalicylate (USP)

[Comment]
  ATC code: D10AF04
